Reaction: H+ + NADPH + O2 + 5-Cholestene <-> H2O + NADP+ + 5,6beta-Epoxy-5beta-cholestane (SABIO-RK)
Pathways: Terpenoid backbone biosynthesis
KEGG Reaction: R04789